Possible Homo sapiens genes, matched automatically to the figure's text: MTOR, VGF, EGFR, TRAF6, STAT1, MYD88, PTEN, IFNGR1, IFNGR2

Caption: GBM induction of PD-L1 secretion. Multiple activation pathways (TLR, EGFR, IFNAR, IFNGR) promoting PD-L1 expression. 1. Toll-like receptors (TLR) pathway: pathogen-associated molecular patterns (PAMPs), NECROSIS, heat shock proteins (HSP) as activators of TLR myeloid differentiation factor 88 (MyD88)-dependent pathway signaling through TRAF6/MEK/ERK/NF-κB. 2. Epidermal growth factor (EGFR) pathway: TGFα/EGF/VGF/MUTATION OF RECEPTOR as activators of EGFR pathway signaling through MEK/ERK (STAT-1)/NF-κB. 3. IFNAR pathway: interferon (IFN)alfa, IFNbeta as activators of IFNAR pathway signaling through MXA gene transcription, forming nonclassical MHC, promoting PD-1L transcription, and the induction of endogenous interferons. 4. IFNGR pathway: IFNgamma as an activator of IIFNGR pathway signaling through JAK/STAT-1/MEK/ERK/IRF-1 and PI3K/PIP3/Akt/mTOR/S6K1, with a regulatory function over transcribed PD-1L mRNA.
Paper: PD-L1/PD-1 Axis in Glioblastoma Multiforme. Jakub Litak, et al. Int J Mol Sci. 2019 Nov;20(21):5347. PMC6862444, Figure 2
Pathway figure: GBM induction of PD-L1 secretion
